# HDAC10-PAX3-KAP1 complex

Organism: Homo sapiens
Source: CORUM
Cell line: HEK-293 cells
Purification: coimmunoprecipitation; fluorescence microscopy
Reference: PMID 20032463

Subunits (3):
- HDAC10 (histone deacetylase 10): Polyamine deacetylase HDAC10
- PAX3 (paired box 3): Paired box protein Pax-3
- TRIM28 (tripartite motif containing 28): Transcription intermediary factor 1-beta

Synonyms: HDAC10-PAX3-TRIM28 complex
Functions: DNA-binding transcription factor activity; regulation of melanin biosynthetic process
